Organism: Bacillus thuringiensis subsp. konkukian (strain 97-27)

Sub-pathway: 5-amino-1-(5-phospho-D-ribosyl)imidazole from N(2)-formyl-N(1)-(5-phospho-D-ribosyl)glycinamide
Step 1 of 2: Phosphoribosylformylglycinamidine synthase subunit PurL, gene purL (BT9727_0266), UniProt Q6HPA4, EC 6.3.5.3
  N(2)-formyl-N(1)-(5-phospho-beta-D-ribosyl)glycinamide + L-glutamine + ATP + H2O = 2-formamido-N(1)-(5-O-phospho-beta-D-ribosyl)acetamidine + L-glutamate + ADP + phosphate + H(+) [RHEA:17129]
  Location: Cytoplasm
  Function: Part of the phosphoribosylformylglycinamidine synthase complex involved in the purines biosynthetic pathway. Catalyzes the ATP-dependent conversion of formylglycinamide ribonucleotide (FGAR) and glutamine to yield formylglycinamidine ribonucleotide (FGAM) and glutamate. The FGAM synthase complex is composed of three subunits. PurQ produces an ammonia molecule by converting glutamine to glutamate. PurL transfers the ammonia molecule to FGAR to form FGAM in an ATP-dependent manner. PurS interacts with PurQ and PurL and is thought to assist in the transfer of the ammonia molecule from PurQ to PurL.
  Evidence for the pathway: by sequence model
Step 1 of 2: Phosphoribosylformylglycinamidine synthase subunit PurQ, gene purQ (BT9727_0265), UniProt Q6HPA5, EC 6.3.5.3, 3.5.1.2
  N(2)-formyl-N(1)-(5-phospho-beta-D-ribosyl)glycinamide + L-glutamine + ATP + H2O = 2-formamido-N(1)-(5-O-phospho-beta-D-ribosyl)acetamidine + L-glutamate + ADP + phosphate + H(+) [RHEA:17129]
  L-glutamine + H2O = L-glutamate + NH4(+) [RHEA:15889]
  Location: Cytoplasm
  Function: Part of the phosphoribosylformylglycinamidine synthase complex involved in the purines biosynthetic pathway. Catalyzes the ATP-dependent conversion of formylglycinamide ribonucleotide (FGAR) and glutamine to yield formylglycinamidine ribonucleotide (FGAM) and glutamate. The FGAM synthase complex is composed of three subunits. PurQ produces an ammonia molecule by converting glutamine to glutamate. PurL transfers the ammonia molecule to FGAR to form FGAM in an ATP-dependent manner. PurS interacts with PurQ and PurL and is thought to assist in the transfer of the ammonia molecule from PurQ to PurL.
  Evidence for the pathway: by sequence model
Step 2 of 2: Phosphoribosylformylglycinamidine cyclo-ligase, gene purM (BT9727_0268), UniProt Q6HPA2, EC 6.3.3.1
  2-formamido-N(1)-(5-O-phospho-beta-D-ribosyl)acetamidine + ATP = 5-amino-1-(5-phospho-beta-D-ribosyl)imidazole + ADP + phosphate + H(+) [RHEA:23032]
  Location: Cytoplasm
  Evidence for the pathway: by sequence model

Sub-pathway: 5-amino-1-(5-phospho-D-ribosyl)imidazole-4-carboxamide from 5-amino-1-(5-phospho-D-ribosyl)imidazole-4-carboxylate
Step 1 of 2: Phosphoribosylaminoimidazole-succinocarboxamide synthase, gene purC (BT9727_0263), UniProt Q6HPA7, EC 6.3.2.6
  5-amino-1-(5-phospho-D-ribosyl)imidazole-4-carboxylate + L-aspartate + ATP = (2S)-2-[5-amino-1-(5-phospho-beta-D-ribosyl)imidazole-4-carboxamido]succinate + ADP + phosphate + 2 H(+) [RHEA:22628]
  Evidence for the pathway: by sequence model

Sub-pathway: 5-formamido-1-(5-phospho-D-ribosyl)imidazole-4-carboxamide from 5-amino-1-(5-phospho-D-ribosyl)imidazole-4-carboxamide (10-formyl THF route)
Step 1 of 1: Bifunctional purine biosynthesis protein PurH, gene purH (BT9727_0270), UniProt Q6HPA0, EC 2.1.2.3, 3.5.4.10
  (6R)-10-formyltetrahydrofolate + 5-amino-1-(5-phospho-beta-D-ribosyl)imidazole-4-carboxamide = 5-formamido-1-(5-phospho-D-ribosyl)imidazole-4-carboxamide + (6S)-5,6,7,8-tetrahydrofolate [RHEA:22192]
  IMP + H2O = 5-formamido-1-(5-phospho-D-ribosyl)imidazole-4-carboxamide [RHEA:18445]
  Evidence for the pathway: by sequence model

Sub-pathway: IMP from 5-formamido-1-(5-phospho-D-ribosyl)imidazole-4-carboxamide
Step 1 of 1: Bifunctional purine biosynthesis protein PurH, gene purH (BT9727_0270), UniProt Q6HPA0, EC 2.1.2.3, 3.5.4.10
  (6R)-10-formyltetrahydrofolate + 5-amino-1-(5-phospho-beta-D-ribosyl)imidazole-4-carboxamide = 5-formamido-1-(5-phospho-D-ribosyl)imidazole-4-carboxamide + (6S)-5,6,7,8-tetrahydrofolate [RHEA:22192]
  IMP + H2O = 5-formamido-1-(5-phospho-D-ribosyl)imidazole-4-carboxamide [RHEA:18445]
  Evidence for the pathway: by sequence model

Pathway: IMP biosynthesis via de novo pathway (purine metabolism) in Bacillus thuringiensis subsp. konkukian (strain 97-27).
